Reaction class: C1c-C2b:O1a-*:C1b+C1c-C1b+C2c; C1c-C2c:*-*:C1b+C1c+C6a-C1b+C2b+C6a
KEGG reaction class RC02279 (atom-type changes at the reaction centre, the different atoms and the matched atoms)

[Substrate-product pairs]
3-Hydroxyvalproic acid / 2-n-Propyl-2-pentenoic acid

[Reactions]
2-n-Propyl-2-pentenoic acid <=> 3-Hydroxyvalproic acid (R08338)
